CRACR2A (EF-hand calcium binding domain 4B)
Signalling relations curated in SPIKE. Organism: Homo sapiens.

Interacts with: ATN1 (Y2H) [PMID 16713569, 17145710]; TRIM29 (Y2H) [PMID 16189514, 17145710]